Pisd: innate immunity interactions
Curated in InnateDB. Organism: Mus musculus.

- Complex of 3 interactors (physical association; Pisd dna). chromatin immunoprecipitation assay, hepatoma cell line, PMID 14521963